# RAX2 regulon

Organism: Arabidopsis thaliana
Source: ATRM (Arabidopsis Transcriptional Regulatory Map)

Activated targets (2):
- NPQ4 (AT1G44575), Chlorophyll A-B binding family protein: PMID 18397371
- CUC2 (AT5G53950), NAC (No Apical Meristem) domain transcriptional regulator superfamily protein: PMID 16473968

Regulator gene: AT2G36890, Duplicated homeodomain-like superfamily protein
